10-Hydroxycamptothecin
KEGG compound C17939

[Properties]
Formula: C20H16N2O5
Exact mass: 364.1059
Mol weight: 364.35

[Cross-references]
CAS: 19685-09-7
PubChem: 96024160
ChEBI: 81395
NIKKAJI: J258.662B
